A biosynthetic gene cluster
Organism: Colletotrichum gloeosporioides  (NCBI taxon 474922)
Biosynthetic class: terpene, Triterpene
Locus: WVTB01000012.1, positions 108833-111553. Evidence linking the locus to the compound: Heterologous expression [doi:10.1038/s41586-022-04773-3]
Annotation: completeness unknown, quality high, entry pending.

Reference mentions strain ES026 and gene Cgl13855, but that accession can't be found in NCBI. The accession annotated here was found via uniprot (A0A8H4CUY8), which cites the same article

Genes, in cluster order
- GCG54_00000376 (KAF3810331.1; 760 aa, + strand): Ophiobolin F synthase. predicted role: biosynthetic, additional

References: doi:10.1038/s41586-022-04773-3

This cluster makes Colleterpenol  (MIBiG BGC0003159).

Compounds
- Colleterpenol : C30H50O, 426.7290 Da; class Higher terpenoid; SMILES CC(C)=CCC\C(C)=C\CC[C@](C)(O)[C@@H]1CC\C(C)=C\CC\C(C)=C\CC\C(C)=C\C1; structure evidence: NMR [doi:10.1038/s41586-022-04773-3]; database ids chebi:192981